Left side:
- 2 x cob(II)alamin: CHEBI:16304; formula C62H88CoN13O14P, charge 0; SMILES CC1=C2N3[C@@H]4[C@H](CC(N)=O)[C@@]2(C)CCC(=O)NC[C@@H](C)OP(=O)([O-])O[C@H]2[C@@H](O)[C@H](O[C@@H]2CO)n2c[n+](c5cc(C)c(C)cc52)[Co-3]325[N+]3=C1[C@@H](CCC(N)=O)C(C)(C)C3=CC1=[N+]2C(=C(C)C2=[N+]5[C@]4(C)[C@@](C)(CC(N)=O)[C@@H]2CCC(N)=O)[C@@](C)(CC(N)=O)[C@@H]1CCC(N)=O
- 2 x ATP [ATP(4−)]: CHEBI:30616; formula C10H12N5O13P3, charge -4; SMILES Nc1ncnc2c1ncn2[C@@H]1O[C@H](COP(=O)([O-])OP(=O)([O-])OP(=O)([O-])[O-])[C@@H](O)[C@H]1O
- AH2 [hydrogen donor]: CHEBI:17499; formula H2R, charge 0; SMILES [H]*[H]
Right side:
- 2 x adenosylcob(III)alamin [cobamamide]: CHEBI:18408; formula C72H100CoN18O17P, charge 0; SMILES CC1=C2N3[C@@H]4[C@H](CC(N)=O)[C@@]2(C)CCC(=O)NC[C@@H](C)OP(=O)([O-])O[C@H]2[C@@H](O)[C@H](O[C@@H]2CO)n2c[n+](c5cc(C)c(C)cc52)[Co-3]325(C[C@H]3O[C@@H](n6cnc7c(N)ncnc76)[C@H](O)[C@@H]3O)[N+]3=C1[C@@H](CCC(N)=O)C(C)(C)C3=CC1=[N+]2C(=C(C)C2=[N+]5[C@]4(C)[C@@](C)(CC(N)=O)[C@@H]2CCC(N)=O)[C@@](C)(CC(N)=O)[C@@H]1CCC(N)=O
- 2 x triphosphate [triphosphate(5−)]: CHEBI:18036; formula O10P3, charge -5; SMILES O=P([O-])([O-])OP(=O)([O-])OP(=O)([O-])[O-]
- 2 x H(+) [hydron]: CHEBI:15378; formula H, charge 1; SMILES [H+]
- A [hydrogen acceptor]: CHEBI:13193; formula R, charge 0; SMILES *
Reaction SMILES (left to right): [H][C@]12[C@H](CC(N)=O)[C@@]3(C)CCC(=O)NC[C@@H](C)OP(=O)([O-])O[C@H]4[C@@H](O)[C@H](O[C@@H]4CO)N4/C=[N+](\C5=CC(C)=C(C)C=C54)[Co-3]456N1/C3=C(/C)C1=[N+]4/C(=C\C3=[N+]5/C(=C(/C)C4=[N+]6[C@]2(C)[C@@](C)(CC(N)=O)[C@@H]4CCC(N)=O)[C@@](C)(CC(N)=O)[C@@H]3CCC(N)=O)C(C)(C)[C@@H]1CCC(N)=O.[H][C@]12[C@H](CC(N)=O)[C@@]3(C)CCC(=O)NC[C@@H](C)OP(=O)([O-])O[C@H]4[C@@H](O)[C@H](O[C@@H]4CO)N4/C=[N+](\C5=CC(C)=C(C)C=C54)[Co-3]456N1/C3=C(/C)C1=[N+]4/C(=C\C3=[N+]5/C(=C(/C)C4=[N+]6[C@]2(C)[C@@](C)(CC(N)=O)[C@@H]4CCC(N)=O)[C@@](C)(CC(N)=O)[C@@H]3CCC(N)=O)C(C)(C)[C@@H]1CCC(N)=O.[H]*[H].NC1=NC=NC2=C1N=CN2[C@@H]1O[C@H](COP(=O)([O-])OP(=O)([O-])OP(=O)([O-])[O-])[C@@H](O)[C@H]1O.NC1=NC=NC2=C1N=CN2[C@@H]1O[C@H](COP(=O)([O-])OP(=O)([O-])OP(=O)([O-])[O-])[C@@H](O)[C@H]1O>>[H][C@]12[C@H](CC(N)=O)[C@@]3(C)CCC(=O)NC[C@@H](C)OP(=O)([O-])O[C@H]4[C@@H](O)[C@H](O[C@@H]4CO)N4/C=[N+](\C5=CC(C)=C(C)C=C54)[Co-3]456(C[C@H]7O[C@@H](N8/C=N\C9=C8N=CN=C9N)[C@H](O)[C@@H]7O)N1C3=C(C)C1=[N+]4/C(=C\C3=[N+]5/C(=C(/C)C4=[N+]6[C@]2(C)[C@@](C)(CC(N)=O)[C@@H]4CCC(N)=O)[C@@](C)(CC(N)=O)[C@@H]3CCC(N)=O)C(C)(C)[C@@H]1CCC(N)=O.[H][C@]12[C@H](CC(N)=O)[C@@]3(C)CCC(=O)NC[C@@H](C)OP(=O)([O-])O[C@H]4[C@@H](O)[C@H](O[C@@H]4CO)N4/C=[N+](\C5=CC(C)=C(C)C=C54)[Co-3]456(C[C@H]7O[C@@H](N8/C=N\C9=C8N=CN=C9N)[C@H](O)[C@@H]7O)N1C3=C(C)C1=[N+]4/C(=C\C3=[N+]5/C(=C(/C)C4=[N+]6[C@]2(C)[C@@](C)(CC(N)=O)[C@@H]4CCC(N)=O)[C@@](C)(CC(N)=O)[C@@H]3CCC(N)=O)C(C)(C)[C@@H]1CCC(N)=O.O=P([O-])([O-])OP(=O)([O-])OP(=O)([O-])[O-].O=P([O-])([O-])OP(=O)([O-])OP(=O)([O-])[O-].*.[H+].[H+]
Status: approved, chemically balanced.

Enzymes curated in Swiss-Prot (1 proteins, 1 organisms):
- Cupriavidus metallidurans (strain ATCC 43123 / DSM 2839 / NBRC 102507 / CH34) (Ralstonia metallidurans): cobO, Cobalamin adenosyltransferase (Q1LJ80; experimental; PMID:28130442)

Literature: PMID:28130442

These participants make up RHEA:53304: 2 cob(II)alamin + AH2 + 2 ATP = 2 adenosylcob(III)alamin + 2 triphosphate + A + 2 H(+)
